A compound

## Properties
  Formula: C27H35NO3
  Exact mass: 421.2617
  Mol weight: 421.57

## Reactions
  12-Demethyl-11,12-dehydropaspaline + Oxygen + NADPH + H+ <=> this compound + NADP+ + H2O (R10357, EC 1.14.13.-)
  this compound + Oxygen + NADPH + H+ <=> 13-Desoxypaxilline + NADP+ + 2 H2O (R10358, EC 1.14.13.-)

## Pathways
  Indole diterpene alkaloid biosynthesis (map00403)
  Biosynthesis of secondary metabolites (map01110)

The compound described above: beta-PC-M6
KEGG compound C20535
Also called: beta-10-Hydroxy-12-demethyl-11,12-dehydropaspaline

## Cross-references
  PubChem: 172232281
  ChEBI: 181929
